A human disease entry

## Genes
* (CONATOC) SLC44A1 (solute carrier family 44 member 1)

Name of this disease: Childhood-onset neurodegeneration with ataxia, tremor, optic atrophy, and cognitive decline
KEGG disease H02739
Category: Nervous system disease

Childhood-onset neurodegeneration with ataxia, tremor, optic atrophy, and cognitive decline (CONATOC) is a neurodegenerative disease caused by mutations in the SLC44A1 gene encoding choline transporter-like protein 1 (CTL1). CTL1 is a highly conserved Na+-independent, intermediate-affinity transporter of choline.

## Classification
* Human diseases in ICD-11 classification > 08 Diseases of the nervous system > 8E7Y  Other specified diseases of the nervous system

## Cross-references
* ICD-11: 8E7Y
* OMIM: 618868

## References
* Fagerberg CR et al. Choline transporter-like 1 deficiency causes a new type of childhood-onset neurodegeneration. Brain 143:94-111 (2020) doi:10.1093/brain/awz376
